Iron-sulfur cluster biosynthesis in Helicobacter pylori (strain Shi470)

Class: Cofactor biosynthesis

Member: Cysteine desulfurase IscS, gene iscS (HPSH_01140), UniProt B2US50, EC 2.8.1.7
  (sulfur carrier)-H + L-cysteine = (sulfur carrier)-SH + L-alanine [RHEA:43892]
  Cofactors: pyridoxal 5'-phosphate
  Location: Cytoplasm
  Function: Master enzyme that delivers sulfur to a number of partners involved in Fe-S cluster assembly, tRNA modification or cofactor biosynthesis. Catalyzes the removal of elemental sulfur atoms from cysteine to produce alanine. Functions as a sulfur delivery protein for Fe-S cluster synthesis onto IscU, an Fe-S scaffold assembly protein, as well as other S acceptor proteins.
  Evidence for the pathway: by sequence model
